Nov
Organism: Mus musculus

Receptors in cell-cell communication lists:
- Notch1 (Neurogenic locus notch homolog protein 1): listed by Baccin 2020, NicheNet v1; GrowthFactor; ecm ligand; curators' verdict: correct
- Itgav (Integrin alpha-V): listed by NicheNet v1; predicted